TYROBP
Type: protein
Organism: Homo sapiens
Identifier: O43914
Protein name: TYRO protein tyrosine kinase-binding protein

Curated causal relations that act on it:
1. CD300LB (CMRF35-like molecule 7) up-regulates the activity of TYROBP by binding.
  Evidence (PMID 20959446; Chlorocebus aethiops): The CD300b receptor is a non-classical activating receptor able to deliver signals by associating with the transmembrane adaptor protein DAP-12 and the intracellular mediator Grb-2.